Reaction: ATP + L-Alanine + L-Glutamine <-> ADP + Phosphate + L-Alanyl-L-glutamine (SABIO-RK)

Bacillus subtilis: L-amino-acid alpha-ligase (EC 6.3.2.49), bacD (P39641). Source: ywfE in Bacillus subtilis codes for a novel enzyme, L-amino acid ligase (PMID 16030213).
  - ATP + L-Alanine + L-Glutamine => Phosphate + ADP + L-Alanyl-L-glutamine; cofactor Mg2+; rate law Michaelis-Menten; recombinant; pH 9, 37 °C; concentration(Mg2+) 0.03 M, Km(L-Alanine) 0.00042 ± 7e-05 M, concentration(ATP) 0.06 M, Vmax 1.274e-05 ± 2.983e-07 mol s^-1 g^-1, concentration(L-Alanine) 0 to 0.008 M, concentration(L-Glutamine) 0.03 M, concentration(unknown compound) 0.1 mg/ml
  - L-Glutamine + ATP + L-Alanine => Phosphate + L-Alanyl-L-glutamine + ADP; cofactor Mg2+; rate law Michaelis-Menten; recombinant; pH 9, 37 °C; concentration(L-Glutamine) 0.06 to 0.2 M, concentration(unknown compound) 0.1 mg/ml, Vmax 1.274e-05 ± 2.983e-07 mol s^-1 g^-1, concentration(ATP) 0.06 M, concentration(Mg2+) 0.03 M, concentration(L-Alanine) 0.03 M, Km(L-Glutamine) 0.105 ± 0.0179 M
  - L-Glutamine + ATP + L-Alanine => Phosphate + L-Alanyl-L-glutamine + ADP; cofactor Mg2+; rate law Michaelis-Menten; recombinant; pH 9, 37 °C; concentration(Mg2+) 0.03 M, Km(ATP) 7e-05 ± 0.0001 M, Vmax 1.274e-05 ± 2.983e-07 mol s^-1 g^-1, concentration(unknown compound) 0.04 mg/ml, concentration(L-Alanine) 0.03 M, concentration(ATP) 0 to 0.0025 M, concentration(L-Glutamine) 0.03 M